Curated chemical-gene interactions, Comparative Toxicogenomics Database
Organism: Homo sapiens

Interactions in context:
- GCG protein alternative form results in decreased susceptibility to the compound (PMID 9674488)
- [the compound co-treated with Angiotensin-Converting Enzyme Inhibitors] results in decreased expression of MMP2 protein (PMID 21697605)
- [the compound co-treated with Angiotensin Receptor Antagonists] results in decreased expression of MMP2 protein (PMID 21697605)
- [the compound co-treated with Angiotensin-Converting Enzyme Inhibitors] results in decreased expression of MMP9 protein (PMID 21697605)
- [the compound co-treated with Angiotensin Receptor Antagonists] results in decreased expression of MMP9 protein (PMID 21697605)
- [the compound co-treated with Angiotensin-Converting Enzyme Inhibitors] results in decreased expression of NPPB protein (PMID 21697605)
- [the compound co-treated with Angiotensin Receptor Antagonists] results in decreased expression of NPPB protein (PMID 21697605)
- PPARA gene polymorphism affects the susceptibility to the compound (PMID 18855529)

Effects on cell and tissue processes:
- the compound promotes the reaction [Isradipine results in decreased regulation of blood pressure], in Cardiovascular System (PMID 8506674)
- the compound results in decreased regulation of blood pressure, in Cardiovascular System (PMID 7915698)
- [Diuretics co-treated with Minoxidil co-treated with the compound] results in decreased regulation of blood pressure, in Cardiovascular System (PMID 2856769)
- [Felodipine co-treated with the compound] results in decreased regulation of blood pressure, in Cardiovascular System (PMID 2459541)
- [Nifedipine co-treated with Adrenergic alpha-Antagonists co-treated with the compound] results in decreased regulation of blood pressure, in Blood Vessels (PMID 3995532)
- the compound affects regulation of heart rate, in Cardiovascular System (PMID 7915698)
- the compound affects the reaction [Isoproterenol results in increased regulation of heart rate], in Heart (PMID 1675039)
- the compound inhibits the reaction [Isoproterenol results in increased regulation of heart rate], in Heart (PMID 2858167)
- the compound results in increased vasoconstriction, in Blood Vessels (PMID 3300238)
- [Epinephrine co-treated with the compound] results in increased vasoconstriction, in Blood Vessels (PMID 1675039)
- Nicardipine inhibits the reaction [the compound results in increased vasoconstriction], in Blood Vessels (PMID 3300238)
- the compound results in increased vasodilation, in Cardiovascular System (PMID 11738299)
- Aspirin inhibits the reaction [the compound results in increased vasodilation], in Cardiovascular System (PMID 11738299)

Compound: Adrenergic beta-Antagonists (MeSH D000319)
